Complex role of 12- and 15-LOX in exacerbation and resolution of adipose tissue inflammation
Role of the 12-Lipoxygenase Pathway in Diabetes Pathogenesis and Complications. A.D. Dobrian, et al. Pharmacol Ther. ;195:100-110. PMC6397662, F3

A) Excess consumption of energy demands an increased nutrient storage capacity of adipocytes in white adipose tissue (WAT). As a result, adipocytes become hypertrophic and stressed, leading to dysfunction marked by ensuing inflammation. Expression of pro-inflammatory cytokines, lipocalin-2 (LCN2), renin angiotensin system (RAS) markers, and ER stress markers by these stressed adipocytes and stromal vascular fraction (SVF) of the WAT leads to chronic leukocyte-type 12-LOX (12/15-LOX) activation in the adipocyte and SVF and subsequent generation of pro-inflammatory lipid metabolites, such as 12(S)-HETE and 15(S)-HETE. 12/15-LOX activity promotes further amplification of these pathways, in particular the interleukin-12 (IL-12) pathway. This inflamed fat promotes the recruitment of macrophages and other inflammatory cells into the fat bed, further propagating the inflammatory autocrine cascade. In addition, WAT exerts paracrine and endocrine pro-inflammatory effects through secreted cytokines on various organ systems, including the pancreas, liver, and vasculature, leading to metabolic decline. B) Diets enriched in ω−3 fatty acids or acute inflammatory responses acutely activate the 12- and 15-LOX enzymes in normal or inflamed hypertrophic WAT to generate anti-inflammatory or pro-resolving lipid metabolites, such as the maresins, resolvins, protectins, and lipoxins. Thereby targeting 12/15-LOX activity may be a novel therapeutic target in treating Local WAT and systemic metabolic dysfunction.
